Reaction: NADH (MNXM10) + H(+) (MNXM1) + 3-oxochol-4-en-22-oyl-CoA (MNXM6835) + O2 (MNXM735438) = 9alpha-hydroxy-3-oxochol-4-en-22-oyl-CoA (MNXM15119) + NAD(+) (MNXM8) + H2O (WATER)
Mass and charge balanced.
Compounds:
- NADH (MNXM10; chebi:57945), C21H27N7O14P2, charge -2, SMILES NC(=O)C1=CN([C@@H]2O[C@H](COP(=O)([O-])OP(=O)([O-])OC[C@H]3O[C@@H](N4C=NC5=C4N=CN=C5N)[C@H](O)[C@@H]3O)[C@@H](O)[C@H]2O)C=CC1
- H(+) (MNXM1; mnx:PROTON), H, charge 1, SMILES [H+]
- 3-oxochol-4-en-22-oyl-CoA (MNXM6835; chebi:83792), C43H62N7O18P3S, charge -4, SMILES C[C@H](C(=O)SCCNC(=O)CCNC(=O)[C@H](O)C(C)(C)COP(=O)([O-])OP(=O)([O-])OC[C@H]1O[C@@H](N2C=NC3=C2N=CN=C3N)[C@H](O)[C@@H]1OP(=O)([O-])[O-])[C@H]1CC[C@H]2[C@@H]3CCC4=CC(=O)CC[C@]4(C)[C@H]3CC[C@]12C
- O2 (MNXM735438; chebi:15379), O2, charge 0, SMILES O=O
- 9alpha-hydroxy-3-oxochol-4-en-22-oyl-CoA (MNXM15119; chebi:85548), C43H62N7O19P3S, charge -4, SMILES C[C@H](C(=O)SCCNC(=O)CCNC(=O)[C@H](O)C(C)(C)COP(=O)([O-])OP(=O)([O-])OC[C@H]1O[C@@H](N2C=NC3=C2N=CN=C3N)[C@H](O)[C@@H]1OP(=O)([O-])[O-])[C@H]1CC[C@H]2[C@@H]3CCC4=CC(=O)CC[C@]4(C)[C@@]3(O)CC[C@]12C
- NAD(+) (MNXM8; chebi:57540), C21H26N7O14P2, charge -1, SMILES NC(=O)C1=CC=C[N+]([C@@H]2O[C@H](COP(=O)([O-])OP(=O)([O-])OC[C@H]3O[C@@H](N4C=NC5=C4N=CN=C5N)[C@H](O)[C@@H]3O)[C@@H](O)[C@H]2O)=C1
- H2O (WATER; mnx:WATER), H2O, charge 0, SMILES [H]O[H]

The same reaction in each source database:
- Rhea: 3-oxochol-4-en-22-oyl-CoA + NADH + O2 + H(+) = 9alpha-hydroxy-3-oxochol-4-en-22-oyl-CoA + NAD(+) + H2O
- ModelSEED: NADH + O2 + H+ + 3-one-23,24-bisnorchol-4-en-22-yl-CoA = H2O + NAD + 9alpha-hydroxy-3-oxo-23,24-bisnorchol-4-en-22-CoA

Names: 3-oxo-23,24-bisnorchol-4-en-22-CoA 9alpha-hydroxylase; RXN-12738.c
EC numbers: 1.14.13.-
Source identifiers: Rhea 45980, ModelSEED rxn23141
MetaNetX MNXR168781
